Organism: Homo sapiens
Type: enzyme
EC: 3.4.24.19
Location: Cytoplasmic
General function: Involved in calcium ion binding
Specific function: Cleaves the C-terminal propeptides of procollagen I, II and III. Induces cartilage and bone formation. May participate in dorsoventral patterning during early development by cleaving chordin (CHRD)
Domains: EGF_CA (PF07645), CUB; (PF00431), Astacin (PF01400)

Associated metabolites
Calcium; Zinc; TGF-beta

Gene Ontology
Function: ion binding; cation binding; metal ion binding; binding; catalytic activity; hydrolase activity; transition metal ion binding; zinc ion binding; calcium ion binding; peptidase activity; peptidase activity, acting on l-amino acid peptides; metallopeptidase activity; endopeptidase activity; metalloendopeptidase activity
Process: metabolic process; macromolecule metabolic process; protein metabolic process; proteolysis

References
PMID 14702039, PMID 15489334, PMID 16959974, PMID 14759258, PMID 3201241, PMID 8643539, PMID 9500680, PMID 7798260, PMID 11283002

Protein: Bone morphogenetic protein 1 (gene BMP1, UniProt P13497, HMDBP09433, locus 8p21.3); also called BMP-1, Mammalian tolloid protein, PCP, Procollagen C-proteinase, mTld